membrane-spanning 4-domains subfamily A member 10
KEGG ortholog K22189
Symbol: MS4A10

[Functional classification]
  KEGG Orthology (KO) > Brite Hierarchies > Protein families: signaling and cellular processes > Transporters
  Transporters > Other transporters > Pores ion channels

[Genes in model organisms]
  Homo sapiens (human): MS4A10
  Mus musculus (house mouse): Ms4a10
  Rattus norvegicus (rat): Ms4a10

[Cross-references]
  TC: 1.A.37.2.1

[References]
  Ishibashi K et al. Identification of a new multigene four-transmembrane family (MS4A) related to CD20, HTm4 and beta subunit of the high-affinity IgE receptor. Gene 264:87-93 (2001) doi:10.1016/S0378-1119(00)00598-9
